WBP1, Wbp1p (Saccharomyces cerevisiae S288c)

Lipid-related gene in the LIPID MAPS Proteome Database (LMP007204). Gene ID 856716. UniProt P33767.

Synonyms: -
EC Number: 2.4.99.18
Catalytic Activity: Dolichyl diphosphooligosaccharide + [protein]- L-asparagine = dolichyl diphosphate + a glycoprotein with the oligosaccharide chain attached by N-beta-D-glycosyl linkage to a protein L-asparagine.
Function: Essential subunit of the N-oligosaccharyl transferase (OST) complex which catalyzes the transfer of a high mannose oligosaccharide from a lipid-linked oligosaccharide donor to an asparagine residue within an Asn-X-Ser/Thr consensus motif in nascent polypeptide chains. N-glycosylation occurs cotranslationally and the complex associates with the Sec61 complex at the channel-forming translocon complex that mediates protein translocation across the endoplasmic reticulum (ER). All subunits are required for a maximal enzyme activity.
Pathway: Protein modification; protein glycosylation.
Similarity: Belongs to the DDOST 48 kDa subunit family
Similarity: Belongs to the DDOST 48 kDa subunit family. {ECO:0000305}.
Subcellular Location: Endoplasmic reticulum membrane; Single-pass type I membrane protein.
Subunit: Component of the oligosaccharyltransferase (OST) complex, which appears to exist in two assemblies comprising OST1, OST2, OST4, OST5, STT3, SWP1, WPB1, and either OST3 or OST6. WBP1, SWP1 and OST2 probably form a subcomplex. May interact directly with OST2, OST3, OST5, OST6, WBP1 AND SWP1. Interacts with SEC61, SBH1 and SSS1. {ECO:0000269 PubMed:15831493, ECO:0000269 PubMed:15886282, ECO:0000269 PubMed:8175708, ECO:0000269 PubMed:9405463}.
KEGG pathways: Metabolic pathways; N-Glycan biosynthesis; N-glycosylation by oligosaccharyltransferase; Protein processing in endoplasmic reticulum; Various types of N-glycan biosynthesis
Reactome pathways: Advanced glycosylation endproduct receptor signaling; Immune System; Innate Immune System
GO function: dolichyl-diphosphooligosaccharide-protein glycotransferase activity (IEA)
GO process: mitotic cell cycle (IDA); protein N-linked glycosylation (IPI); protein N-linked glycosylation via asparagine (IEA)
GO component: endoplasmic reticulum (IDA); endoplasmic reticulum membrane (IMP); integral component of membrane (IEA); nuclear envelope (IDA); oligosaccharyltransferase complex (IPI)
Domains: Dolichyl-diphosphooligosaccharide--protein glycosyltransferase subunit WBP1